Biosynthesis of mycosporine-like amino acids (MAAs) in Symbiodinium sp. clade A Y106

Organism: Symbiodinium sp. clade A Y106 (NCBI taxon 1563115)
Biosynthetic class: other
Locus: BGNK01000303.1, positions 178900-191211
Annotation: completeness unknown, quality questionable, entry retired (Incomplete gene annotations).

Compounds
- mycosporine-like amino acids (MAAs)

Genes, in cluster order
- s314_g33_19. predicted role: biosynthetic, additional; domains PCMT, Methyltransf_3, DHQ_synthase, Dala_Dala_lig_C

References: PMID 29898658